EC 2.4.99.12: lipid IVA 3-deoxy-D-manno-octulosonic acid transferase (BRENDA)
Reaction: lipid IVA + CMP-beta-Kdo = alpha-Kdo-(2->6)-lipid IVA + CMP
Class: Transferases > Glycosyltransferases > Transferring other glycosyl groups
Synonyms: 3-deoxy-D-manno-2-octulosonic acid transferase, 3-deoxy-D-manno-oct-2-ulosonic acid transferase, 3-deoxy-D-manno-oct-2-ulosonic acid transferases, 3-deoxy-D-manno-octulosonic acid transferase, 3-deoxy-manno-octulosonic acid transferase, beta-Kdo transferase, Kdo transferase, KdtA, KpsC, KpsS, LipA, LipB, mono-functional Kdo transferase, monofunctional KDO transferase, multi-functional Kdo-transferase, WaaA, WaaAAAE
BRENDA pathways: lipid A biosynthesis
KEGG pathways: Lipopolysaccharide biosynthesis
MetaCyc pathways: Kdo transfer to lipid IVA (Brucella); Kdo transfer to lipid IVA (E. coli); Kdo transfer to lipid IVA (H. pylori); Kdo transfer to lipid IVA (Haemophilus); Kdo transfer to lipid IVA (P. gingivalis); Kdo transfer to lipid IVA (P. putida); Kdo transfer to lipid IVA (Vibrio cholerae serogroup O1 El Tor); Kdo transfer to lipid IVA (generic)

Protein:
- Escherichia coli, Chlamydia psittaci, Chlamydia psittaci 6BC, Chlamydia trachomatis, Haemophilus influenzae, Aquifex aeolicus, Escherichia coli K-1, Neisseria meningitidis, Neisseria meningitidis 992B [Reynolds 2009, Holst 1995, Belunis 1992a, Belunis 1992b, Belunis 1995, White 1997, Brabetz 2000, Mamat 2009, Rubin 2014, Willis 2013]
- EJK54_1842 (Q4KTJ0); Moraxella catarrhalis [Peng 2005]
- kdtA (O66663); Aquifex aeolicus [Schmidt 2012]
- KDTA (Q8VZA5) (ecotype Columbia); Arabidopsis thaliana [Seveno 2010]
- waaA (F0T4D1); Chlamydia psittaci, Chlamydia psittaci 6BC [Mamat 1993]
- waaA (P0AC75); Escherichia coli [Clementz 1992]
- waaA (P0AC75) (W3110); Escherichia coli, Escherichia coli K12 [Emiola 2016]
- waaA (P44806); Haemophilus influenzae [Brabetz 2000, Chung 2010]
- waaA (Q46222); Chlamydia pneumoniae, Chlamydia pneumoniae TW-183 [Löbau 1995]

Reaction and mechanism:
- lipid IVA + CMP-beta-Kdo = alpha-Kdo-(2->6)-lipid IVA + CMP (lipid IV(A) = 2-deoxy-2-[[(3R)-3-hydroxypentadecanoyl]amino]-3-O[(3R)-3-hydroxytetradecanoyl]-4-O-phosphono-beta-D-glucopyranosyl-(1->6)-2-deoxy-3-O-[(3R)-3-hydroxytetradecanoyl]-2-[[(3R)-3-hydroxytetradecanoyl]amino]-1-O-phosphono-alpha-D-glucopyranose. (KDO)-lipid IV(A) = 3-deoxy-alpha-D-manno-oct-2-ulopyranosyl-(2->6)-2-deoxy-2-[[(3R)-3-hydroxypentadecanoyl]amino]-3-O-[(3R)-3-hydroxytetradecanoyl]-4-O-phosphono-beta-D-glucopyranosyl-(1->6)-2-deoxy-3-O-[(3R)-3-hydroxytetradecanoyl]-2-[[(3R)-3-hydroxytetradecanoyl]amino]-1-O-phosphono-alpha-D-glucopyranose); Escherichia coli [Belunis 1992b]

Natural substrates and products:
- 2-deoxy-2-[[(3R)-3-hydroxypentadecanoyl]amino]-3-O-[(3R)-3-hydroxytetradecanoyl]-4-O-phosphono-beta-D-glucopyranosyl-(1->6)-2-deoxy-3-O-[(3R)-3-hydroxytetradecanoyl]-2-[[(3R)-3-hydroxytetradecanoyl]amino]-1-O-phosphono-alpha-D-glucopyranose + CMP-3-deoxy-D-manno-octulosonate <=> 3-deoxy-alpha-D-manno-oct-2-ulopyranosyl-(2->6)-2-deoxy-2-[[(3R)-3-hydroxypentadecanoyl]amino]-3-O-[(3R)-3-hydroxytetradecanoyl]-4-O-phosphono-beta-D-glucopyranosyl-(1->6)-2-deoxy-3-O-[(3R)-3-hydroxytetradecanoyl]-2-[[(3R)-3-hydroxytetradecanoyl]amino]-1-O-phosphono-alpha-D-glucopyranose + CMP (KDO attachment during lipid A biosynthesis is essential for cell growth and accounts for the conditional lethality associated with mutations in KDO biosynthesis. lipid IV(A) = 2-deoxy-2-[[(3R)-3-hydroxypentadecanoyl]amino]-3-O[(3R)-3-hydroxytetradecanoyl]-4-O-phosphono-beta-D-glucopyranosyl-(1->6)-2-deoxy-3-O-[(3R)-3-hydroxytetradecanoyl]-2-[[(3R)-3-hydroxytetradecanoyl]amino]-1-O-phosphono-alpha-D-glucopyranose. (KDO)-lipid IV(A) = 3-deoxy-alpha-D-manno-oct-2-ulopyranosyl-(2->6)-2-deoxy-2-[[(3R)-3-hydroxypentadecanoyl]amino]-3-O-[(3R)-3-hydroxytetradecanoyl]-4-O-phosphono-beta-D-glucopyranosyl-(1->6)-2-deoxy-3-O-[(3R)-3-hydroxytetradecanoyl]-2-[[(3R)-3-hydroxytetradecanoyl]amino]-1-O-phosphono-alpha-D-glucopyranose); Escherichia coli [Belunis 1995]
- 2-deoxy-2-[[(3R)-3-hydroxypentadecanoyl]amino]-3-O-[(3R)-3-hydroxytetradecanoyl]-4-O-phosphono-beta-D-glucopyranosyl-(1->6)-2-deoxy-3-O-[(3R)-3-hydroxytetradecanoyl]-2-[[(3R)-3-hydroxytetradecanoyl]amino]-1-O-phosphono-alpha-D-glucopyranose + CMP-3-deoxy-D-manno-octulosonate <=> 3-deoxy-alpha-D-manno-oct-2-ulopyranosyl-(2->6)-2-deoxy-2-[[(3R)-3-hydroxypentadecanoyl]amino]-3-O-[(3R)-3-hydroxytetradecanoyl]-4-O-phosphono-beta-D-glucopyranosyl-(1->6)-2-deoxy-3-O-[(3R)-3-hydroxytetradecanoyl]-2-[[(3R)-3-hydroxytetradecanoyl]amino]-1-O-phosphono-alpha-D-glucopyranose + CMP (chlamydial KDO transferases can replace in Escherichia coli K-12 the host's KDO transferase and retain the product specificities described in their natural background. WaaA from Chlamydia psittaci transfers predominantly four KDO residues to lipid A, forming a branched tetrasaccharide with the structure alpha-KDO-(2,8)-[alpha-KDO-(2,4)]-alpha-KDO-(2,4)-alpha-KDO. Lipid IV(A) = 2-deoxy-2-[[(3R)-3-hydroxypentadecanoyl]amino]-3-O[(3R)-3-hydroxytetradecanoyl]-4-O-phosphono-beta-D-glucopyranosyl-(1->6)-2-deoxy-3-O-[(3R)-3-hydroxytetradecanoyl]-2-[[(3R)-3-hydroxytetradecanoyl]amino]-1-O-phosphono-alpha-D-glucopyranose. (KDO)-lipid IV(A) = 3-deoxy-alpha-D-manno-oct-2-ulopyranosyl-(2->6)-2-deoxy-2-[[(3R)-3-hydroxypentadecanoyl]amino]-3-O-[(3R)-3-hydroxytetradecanoyl]-4-O-phosphono-beta-D-glucopyranosyl-(1->6)-2-deoxy-3-O-[(3R)-3-hydroxytetradecanoyl]-2-[[(3R)-3-hydroxytetradecanoyl]amino]-1-O-phosphono-alpha-D-glucopyranose); Chlamydia psittaci, Chlamydia psittaci 6BC [Holst 1995]
- 2-deoxy-2-[[(3R)-3-hydroxypentadecanoyl]amino]-3-O-[(3R)-3-hydroxytetradecanoyl]-4-O-phosphono-beta-D-glucopyranosyl-(1->6)-2-deoxy-3-O-[(3R)-3-hydroxytetradecanoyl]-2-[[(3R)-3-hydroxytetradecanoyl]amino]-1-O-phosphono-alpha-D-glucopyranose + CMP-3-deoxy-D-manno-octulosonate <=> 3-deoxy-alpha-D-manno-oct-2-ulopyranosyl-(2->6)-2-deoxy-2-[[(3R)-3-hydroxypentadecanoyl]amino]-3-O-[(3R)-3-hydroxytetradecanoyl]-4-O-phosphono-beta-D-glucopyranosyl-(1->6)-2-deoxy-3-O-[(3R)-3-hydroxytetradecanoyl]-2-[[(3R)-3-hydroxytetradecanoyl]amino]-1-O-phosphono-alpha-D-glucopyranose + CMP (lipid IV(A) = 2-deoxy-2-[[(3R)-3-hydroxypentadecanoyl]amino]-3-O[(3R)-3-hydroxytetradecanoyl]-4-O-phosphono-beta-D-glucopyranosyl-(1->6)-2-deoxy-3-O-[(3R)-3-hydroxytetradecanoyl]-2-[[(3R)-3-hydroxytetradecanoyl]amino]-1-O-phosphono-alpha-D-glucopyranose. (KDO)-lipid IV(A) = 3-deoxy-alpha-D-manno-oct-2-ulopyranosyl-(2->6)-2-deoxy-2-[[(3R)-3-hydroxypentadecanoyl]amino]-3-O-[(3R)-3-hydroxytetradecanoyl]-4-O-phosphono-beta-D-glucopyranosyl-(1->6)-2-deoxy-3-O-[(3R)-3-hydroxytetradecanoyl]-2-[[(3R)-3-hydroxytetradecanoyl]amino]-1-O-phosphono-alpha-D-glucopyranose); Chlamydia psittaci, Chlamydia psittaci 6BC [Mamat 1993]
- 2-deoxy-2-[[(3R)-3-hydroxypentadecanoyl]amino]-3-O-[(3R)-3-hydroxytetradecanoyl]-4-O-phosphono-beta-D-glucopyranosyl-(1->6)-2-deoxy-3-O-[(3R)-3-hydroxytetradecanoyl]-2-[[(3R)-3-hydroxytetradecanoyl]amino]-1-O-phosphono-alpha-D-glucopyranose + CMP-3-deoxy-D-manno-octulosonate <=> 3-deoxy-alpha-D-manno-oct-2-ulopyranosyl-(2->6)-2-deoxy-2-[[(3R)-3-hydroxypentadecanoyl]amino]-3-O-[(3R)-3-hydroxytetradecanoyl]-4-O-phosphono-beta-D-glucopyranosyl-(1->6)-2-deoxy-3-O-[(3R)-3-hydroxytetradecanoyl]-2-[[(3R)-3-hydroxytetradecanoyl]amino]-1-O-phosphono-alpha-D-glucopyranose + CMP (lipopolysaccharide of Haemophilus influenzae contains a single 3-deoxy-D-manno-octulosonic acid residue, linked to the 6' position of lipid A. The mono-functional KDO transferase transfers a single 3-deoxy-D-manno-octulosonic acid to lipid IV(A). Lipid IV(A) = 2-deoxy-2-[[(3R)-3-hydroxypentadecanoyl]amino]-3-O[(3R)-3-hydroxytetradecanoyl]-4-O-phosphono-beta-D-glucopyranosyl-(1->6)-2-deoxy-3-O-[(3R)-3-hydroxytetradecanoyl]-2-[[(3R)-3-hydroxytetradecanoyl]amino]-1-O-phosphono-alpha-D-glucopyranose. (KDO)-lipid IV(A) = 3-deoxy-alpha-D-manno-oct-2-ulopyranosyl-(2->6)-2-deoxy-2-[[(3R)-3-hydroxypentadecanoyl]amino]-3-O-[(3R)-3-hydroxytetradecanoyl]-4-O-phosphono-beta-D-glucopyranosyl-(1->6)-2-deoxy-3-O-[(3R)-3-hydroxytetradecanoyl]-2-[[(3R)-3-hydroxytetradecanoyl]amino]-1-O-phosphono-alpha-D-glucopyranose); Haemophilus influenzae [White 1997]
- 2-deoxy-2-[[(3R)-3-hydroxypentadecanoyl]amino]-3-O-[(3R)-3-hydroxytetradecanoyl]-4-O-phosphono-beta-D-glucopyranosyl-(1->6)-2-deoxy-3-O-[(3R)-3-hydroxytetradecanoyl]-2-[[(3R)-3-hydroxytetradecanoyl]amino]-1-O-phosphono-alpha-D-glucopyranose + CMP-3-deoxy-D-manno-octulosonate <=> 3-deoxy-alpha-D-manno-oct-2-ulopyranosyl-(2->6)-2-deoxy-2-[[(3R)-3-hydroxypentadecanoyl]amino]-3-O-[(3R)-3-hydroxytetradecanoyl]-4-O-phosphono-beta-D-glucopyranosyl-(1->6)-2-deoxy-3-O-[(3R)-3-hydroxytetradecanoyl]-2-[[(3R)-3-hydroxytetradecanoyl]amino]-1-O-phosphono-alpha-D-glucopyranose + CMP (the bifunctional enzyme transfers two 3-deoxy-D-manno-octulosonate residues to lipid A precursors. Key enzyme in lipopolysaccharide biosynthesis. Lipid IV(A) = 2-deoxy-2-[[(3R)-3-hydroxypentadecanoyl]amino]-3-O-[(3R)-3-hydroxytetradecanoyl]-4-O-phosphono-beta-D-glucopyranosyl-(1->6)-2-deoxy-3-O-[(3R)-3-hydroxytetradecanoyl]-2-[[(3R)-3-hydroxytetradecanoyl]amino]-1-O-phosphono-alpha-D-glucopyranose. (KDO)-lipid IV(A) = 3-deoxy-alpha-D-manno-oct-2-ulopyranosyl-(2->6)-2-deoxy-2-[[(3R)-3-hydroxypentadecanoyl]amino]-3-O-[(3R)-3-hydroxytetradecanoyl]-4-O-phosphono-beta-D-glucopyranosyl-(1->6)-2-deoxy-3-O-[(3R)-3-hydroxytetradecanoyl]-2-[[(3R)-3-hydroxytetradecanoyl]amino]-1-O-phosphono-alpha-D-glucopyranose); Escherichia coli [Belunis 1992b]
- 2-deoxy-2-[[(3R)-3-hydroxypentadecanoyl]amino]-3-O-[(3R)-3-hydroxytetradecanoyl]-4-O-phosphono-beta-D-glucopyranosyl-(1->6)-2-deoxy-3-O-[(3R)-3-hydroxytetradecanoyl]-2-[[(3R)-3-hydroxytetradecanoyl]amino]-1-O-phosphono-alpha-D-glucopyranose + CMP-3-deoxy-D-manno-octulosonate <=> 3-deoxy-alpha-D-manno-oct-2-ulopyranosyl-(2->6)-2-deoxy-2-[[(3R)-3-hydroxypentadecanoyl]amino]-3-O-[(3R)-3-hydroxytetradecanoyl]-4-O-phosphono-beta-D-glucopyranosyl-(1->6)-2-deoxy-3-O-[(3R)-3-hydroxytetradecanoyl]-2-[[(3R)-3-hydroxytetradecanoyl]amino]-1-O-phosphono-alpha-D-glucopyranose + CMP (the enzyme is responsible for attachment of the two 3-deoxy-D-manno-octulosonic acid residues that constitute the link between lipid A and the core oligosaccharide of the lipopolysaccharide. Lipid IV(A) = 2-deoxy-2-[[(3R)-3-hydroxypentadecanoyl]amino]-3-O[(3R)-3-hydroxytetradecanoyl]-4-O-phosphono-beta-D-glucopyranosyl-(1->6)-2-deoxy-3-O-[(3R)-3-hydroxytetradecanoyl]-2-[[(3R)-3-hydroxytetradecanoyl]amino]-1-O-phosphono-alpha-D-glucopyranose. (KDO)-lipid IV(A) = 3-deoxy-alpha-D-manno-oct-2-ulopyranosyl-(2->6)-2-deoxy-2-[[(3R)-3-hydroxypentadecanoyl]amino]-3-O-[(3R)-3-hydroxytetradecanoyl]-4-O-phosphono-beta-D-glucopyranosyl-(1->6)-2-deoxy-3-O-[(3R)-3-hydroxytetradecanoyl]-2-[[(3R)-3-hydroxytetradecanoyl]amino]-1-O-phosphono-alpha-D-glucopyranose); Escherichia coli [Clementz 1992]
- lipid A + CMP-beta-Kdo -> alpha-Kdo-(2->6)-lipid A + CMP; Escherichia coli [Rubin 2014]

Substrates and products:
- 2-deoxy-2-[[(3R)-3-hydroxypentadecanoyl]amino]-3-O-[(3R)-3-hydroxytetradecanoyl]-4-O-phosphono-beta-D-glucopyranosyl-(1->6)-2-deoxy-3-O-[(3R)-3-hydroxytetradecanoyl]-2-[[(3R)-3-hydroxytetradecanoyl]amino]-1-O-phosphono-alpha-D-glucopyranose + CMP-3-deoxy-D-manno-octulosonate <=> 3-deoxy-alpha-D-manno-oct-2-ulopyranosyl-(2->6)-2-deoxy-2-[[(3R)-3-hydroxypentadecanoyl]amino]-3-O-[(3R)-3-hydroxytetradecanoyl]-4-O-phosphono-beta-D-glucopyranosyl-(1->6)-2-deoxy-3-O-[(3R)-3-hydroxytetradecanoyl]-2-[[(3R)-3-hydroxytetradecanoyl]amino]-1-O-phosphono-alpha-D-glucopyranose + CMP (Escherichia coli WBB22 and WBB34 produce lipopolysaccharide composed of a single terminal KDO-residue, which is exclusively phosphorylated at position 4 and is linked to the 6'-position of the lipid A backbone (beta-GlcN-4P-(1-6)-alpha-GlcN-1P). Lipid IV(A) = 2-deoxy-2-[[(3R)-3-hydroxypentadecanoyl]amino]-3-O[(3R)-3-hydroxytetradecanoyl]-4-O-phosphono-beta-D-glucopyranosyl-(1->6)-2-deoxy-3-O-[(3R)-3-hydroxytetradecanoyl]-2-[[(3R)-3-hydroxytetradecanoyl]amino]-1-O-phosphono-alpha-D-glucopyranose. (KDO)-lipid IV(A) = 3-deoxy-alpha-D-manno-oct-2-ulopyranosyl-(2->6)-2-deoxy-2-[[(3R)-3-hydroxypentadecanoyl]amino]-3-O-[(3R)-3-hydroxytetradecanoyl]-4-O-phosphono-beta-D-glucopyranosyl-(1->6)-2-deoxy-3-O-[(3R)-3-hydroxytetradecanoyl]-2-[[(3R)-3-hydroxytetradecanoyl]amino]-1-O-phosphono-alpha-D-glucopyranose); Haemophilus influenzae [Brabetz 2000]
- 2-deoxy-2-[[(3R)-3-hydroxypentadecanoyl]amino]-3-O-[(3R)-3-hydroxytetradecanoyl]-4-O-phosphono-beta-D-glucopyranosyl-(1->6)-2-deoxy-3-O-[(3R)-3-hydroxytetradecanoyl]-2-[[(3R)-3-hydroxytetradecanoyl]amino]-1-O-phosphono-alpha-D-glucopyranose + CMP-3-deoxy-D-manno-octulosonate <=> 3-deoxy-alpha-D-manno-oct-2-ulopyranosyl-(2->6)-2-deoxy-2-[[(3R)-3-hydroxypentadecanoyl]amino]-3-O-[(3R)-3-hydroxytetradecanoyl]-4-O-phosphono-beta-D-glucopyranosyl-(1->6)-2-deoxy-3-O-[(3R)-3-hydroxytetradecanoyl]-2-[[(3R)-3-hydroxytetradecanoyl]amino]-1-O-phosphono-alpha-D-glucopyranose + CMP (cell free extracts generates the genus-specific epitope of Chlamydia composed of the trisaccharide alphaKDO(2-8)alphaKDO(2-4)alphaKDO. A single polypeptide affords three different glycosidic bonds. Lipid IV(A) = 2-deoxy-2-[[(3R)-3-hydroxypentadecanoyl]amino]-3-O[(3R)-3-hydroxytetradecanoyl]-4-O-phosphono-beta-D-glucopyranosyl-(1->6)-2-deoxy-3-O-[(3R)-3-hydroxytetradecanoyl]-2-[[(3R)-3-hydroxytetradecanoyl]amino]-1-O-phosphono-alpha-D-glucopyranose. (KDO)-lipid IV(A) = 3-deoxy-alpha-D-manno-oct-2-ulopyranosyl-(2->6)-2-deoxy-2-[[(3R)-3-hydroxypentadecanoyl]amino]-3-O-[(3R)-3-hydroxytetradecanoyl]-4-O-phosphono-beta-D-glucopyranosyl-(1->6)-2-deoxy-3-O-[(3R)-3-hydroxytetradecanoyl]-2-[[(3R)-3-hydroxytetradecanoyl]amino]-1-O-phosphono-alpha-D-glucopyranose); Chlamydia pneumoniae, Chlamydia pneumoniae TW-183 [Löbau 1995]
- 2-deoxy-2-[[(3R)-3-hydroxypentadecanoyl]amino]-3-O-[(3R)-3-hydroxytetradecanoyl]-4-O-phosphono-beta-D-glucopyranosyl-(1->6)-2-deoxy-3-O-[(3R)-3-hydroxytetradecanoyl]-2-[[(3R)-3-hydroxytetradecanoyl]amino]-1-O-phosphono-alpha-D-glucopyranose + CMP-3-deoxy-D-manno-octulosonate <=> 3-deoxy-alpha-D-manno-oct-2-ulopyranosyl-(2->6)-2-deoxy-2-[[(3R)-3-hydroxypentadecanoyl]amino]-3-O-[(3R)-3-hydroxytetradecanoyl]-4-O-phosphono-beta-D-glucopyranosyl-(1->6)-2-deoxy-3-O-[(3R)-3-hydroxytetradecanoyl]-2-[[(3R)-3-hydroxytetradecanoyl]amino]-1-O-phosphono-alpha-D-glucopyranose + CMP (lipid IV(A) = 2-deoxy-2-[[(3R)-3-hydroxypentadecanoyl]amino]-3-O[(3R)-3-hydroxytetradecanoyl]-4-O-phosphono-beta-D-glucopyranosyl-(1->6)-2-deoxy-3-O-[(3R)-3-hydroxytetradecanoyl]-2-[[(3R)-3-hydroxytetradecanoyl]amino]-1-O-phosphono-alpha-D-glucopyranose. (KDO)-lipid IV(A) = 3-deoxy-alpha-D-manno-oct-2-ulopyranosyl-(2->6)-2-deoxy-2-[[(3R)-3-hydroxypentadecanoyl]amino]-3-O-[(3R)-3-hydroxytetradecanoyl]-4-O-phosphono-beta-D-glucopyranosyl-(1->6)-2-deoxy-3-O-[(3R)-3-hydroxytetradecanoyl]-2-[[(3R)-3-hydroxytetradecanoyl]amino]-1-O-phosphono-alpha-D-glucopyranose); Chlamydia psittaci, Chlamydia psittaci 6BC, Escherichia coli, Chlamydia trachomatis [Holst 1995, Clementz 1992, Belunis 1992a, Belunis 1992b, Belunis 1995]
- 2-deoxy-2-[[(3R)-3-hydroxypentadecanoyl]amino]-3-O-[(3R)-3-hydroxytetradecanoyl]-4-O-phosphono-beta-D-glucopyranosyl-(1->6)-2-deoxy-3-O-[(3R)-3-hydroxytetradecanoyl]-2-[[(3R)-3-hydroxytetradecanoyl]amino]-1-O-phosphono-alpha-D-glucopyranose + CMP-3-deoxy-D-manno-octulosonate <=> 3-deoxy-alpha-D-manno-oct-2-ulopyranosyl-(2->6)-2-deoxy-2-[[(3R)-3-hydroxypentadecanoyl]amino]-3-O-[(3R)-3-hydroxytetradecanoyl]-4-O-phosphono-beta-D-glucopyranosyl-(1->6)-2-deoxy-3-O-[(3R)-3-hydroxytetradecanoyl]-2-[[(3R)-3-hydroxytetradecanoyl]amino]-1-O-phosphono-alpha-D-glucopyranose + CMP (strictly monofunctional enzyme. The enzyme catalyzes the transfer of only a single KDO residue from CMP-3-deoxy-D-manno-octulosonate to differently modified lipid A acceptors. The KDO transferase is capable of utilizing a broad spectrum of acceptor substrates, whereas it is highly selective for the donor substrate. Lipid IV(A) = 2-deoxy-2-[[(3R)-3-hydroxypentadecanoyl]amino]-3-O[(3R)-3-hydroxytetradecanoyl]-4-O-phosphono-beta-D-glucopyranosyl-(1->6)-2-deoxy-3-O-[(3R)-3-hydroxytetradecanoyl]-2-[[(3R)-3-hydroxytetradecanoyl]amino]-1-O-phosphono-alpha-D-glucopyranose. (KDO)-lipid IV(A) = 3-deoxy-alpha-D-manno-oct-2-ulopyranosyl-(2->6)-2-deoxy-2-[[(3R)-3-hydroxypentadecanoyl]amino]-3-O-[(3R)-3-hydroxytetradecanoyl]-4-O-phosphono-beta-D-glucopyranosyl-(1->6)-2-deoxy-3-O-[(3R)-3-hydroxytetradecanoyl]-2-[[(3R)-3-hydroxytetradecanoyl]amino]-1-O-phosphono-alpha-D-glucopyranose); Aquifex aeolicus [Mamat 2009]
- 2-deoxy-2-[[(3R)-3-hydroxypentadecanoyl]amino]-3-O-[(3R)-3-hydroxytetradecanoyl]-4-O-phosphono-beta-D-glucopyranosyl-(1->6)-2-deoxy-3-O-[(3R)-3-hydroxytetradecanoyl]-2-[[(3R)-3-hydroxytetradecanoyl]amino]-1-O-phosphono-alpha-D-glucopyranose + CMP-3-deoxy-D-manno-octulosonate <=> 3-deoxy-alpha-D-manno-oct-2-ulopyranosyl-(2->6)-2-deoxy-2-[[(3R)-3-hydroxypentadecanoyl]amino]-3-O-[(3R)-3-hydroxytetradecanoyl]-4-O-phosphono-beta-D-glucopyranosyl-(1->6)-2-deoxy-3-O-[(3R)-3-hydroxytetradecanoyl]-2-[[(3R)-3-hydroxytetradecanoyl]amino]-1-O-phosphono-alpha-D-glucopyranose + CMP (the mono-functional KDO transferase transfers a single 3-deoxy-D-manno-octulosonic acid to lipid IV(A). Lipid IV(A) = 2-deoxy-2-[[(3R)-3-hydroxypentadecanoyl]amino]-3-O[(3R)-3-hydroxytetradecanoyl]-4-O-phosphono-beta-D-glucopyranosyl-(1->6)-2-deoxy-3-O-[(3R)-3-hydroxytetradecanoyl]-2-[[(3R)-3-hydroxytetradecanoyl]amino]-1-O-phosphono-alpha-D-glucopyranose. (KDO)-lipid IV(A) = 3-deoxy-alpha-D-manno-oct-2-ulopyranosyl-(2->6)-2-deoxy-2-[[(3R)-3-hydroxypentadecanoyl]amino]-3-O-[(3R)-3-hydroxytetradecanoyl]-4-O-phosphono-beta-D-glucopyranosyl-(1->6)-2-deoxy-3-O-[(3R)-3-hydroxytetradecanoyl]-2-[[(3R)-3-hydroxytetradecanoyl]amino]-1-O-phosphono-alpha-D-glucopyranose); Haemophilus influenzae [White 1997]
- lipid IVA + CMP-alpha-Kdo -> alpha-Kdo-(2->6)-lipid IVA + CMP; Haemophilus influenzae, Arabidopsis thaliana [Chung 2010, Seveno 2010]
- tetraacyl-1,4-bisphosphate lipid A precursor 406 + CMP-alpha-Kdo -> CMP + ?; Aquifex aeolicus [Schmidt 2012]

Metals and ions:
- the enzyme does not require Mg2+; Escherichia coli [Belunis 1992b]

Activators (+):
- Triton X-100 (stimulates activity); Escherichia coli [Belunis 1992b]

Inhibitors (-):
- no inhibition by EDTA; Escherichia coli [Belunis 1992b]
- polymixin B; Escherichia coli [Belunis 1992b]
- Re endotoxin; Escherichia coli [Belunis 1992b]

KM:
- 0.052 mM for 2-deoxy-2-[[(3R)-3-hydroxypentadecanoyl]amino]-3-O-[(3R)-3-hydroxytetradecanoyl]-4-O-phosphono-beta-D-glucopyranosyl-(1->6)-2-deoxy-3-O-[(3R)-3-hydroxytetradecanoyl]-2-[[(3R)-3-hydroxytetradecanoyl]amino]-1-O-phosphono-alpha-D-glucopyranose (pH 8.0, 30°C. 2-deoxy-2-[[(3R)-3-hydroxypentadecanoyl]amino]-3-O-[(3R)-3-hydroxytetradecanoyl]-4-O-phosphono-beta-D-glucopyranosyl-(1->6)-2-deoxy-3-O-[(3R)-3-hydroxytetradecanoyl]-2-[[(3R)-3-hydroxytetradecanoyl]amino]-1-O-phosphono-alpha-D-glucopyranose = lipid IV(A)); Escherichia coli [Belunis 1992b]
- 0.088 mM for CMP-3-deoxy-D-manno-octulosonate (pH 8.0, 30°C); Escherichia coli [Belunis 1992b]

Specific activity:
- 20.39 µmol/min/mg; Escherichia coli [Belunis 1992b]

Function:
- malfunction (construction of a kdtA::kan insertion mutation, using a gene replacement method. Growth of this strain is absolutely dependent upon the presence of a functional copy of the kdtA gene (or the related gseA gene) carried on a plasmid); Escherichia coli [Belunis 1995]
- malfunction (the O35EkdtA knockout mutant produces only lipid A without any core oligosaccharide, and it is viable); Moraxella catarrhalis [Peng 2005]
- malfunction (waaA (monofunctional Kdo transferase) of Haemophilus influenzae can not complement a knockout mutation in the corresponding gene of an Re-type Escherichia coli strain (encoding a bifunctional enzyme that transfers two 3-deoxy-D-manno-octulosonate residues to the lipid A precursor). However, complementation is possible by coexpressing the recombinant waaA together with the LPS-specific KDO kinase gene (kdkA) of Haemophilus influenzae DSM11121 or I69, respectively); Escherichia coli [Brabetz 2000]
- malfunction kdtA deletion mutants are viable when lpxL and lpxM (the lauroyl- or the myristoyltransferase of lipid A biosynthesis) are overexpressed, encoded by deletion of kdtA in strains overexpressing LpxM causes accumulation of pentaacylated lipid A with a secondary myristate moiety. None of the strains lacking kdtA grow in the presence of bile salts at any temperature or on nutrient broth at 42°C; Escherichia coli [Reynolds 2009]
- metabolism (a model for the biosynthesis of the outer membrane in Escherichia coli is presented. Lipopolysaccharide is an endotoxin that elicits a strong immune response from humans, and its biosynthesis is in part regulated via degradation of LpxC and WaaA enzymes by the protease FtsH. Overexpression of waaA results in increased levels of 3-deoxy-D-manno-oct-2-ulosonic acid sugar in membrane extracts. Kdo and heptose levels are not elevated in lipopolysaccharides. This implies that uncontrolled production of WaaA does not increase the lipopolysaccharide production rate but rather reglycosylates lipid A precursors); Escherichia coli [Emiola 2016]
- metabolism (the enzyme is involved in the synthesis of a mitochondrial not yet identified lipid A-like molecule rather than in the synthesis of the cell wall rhamnogalacturonan II); Arabidopsis thaliana [Seveno 2010]
- physiological function (chlamydial KDO transferases can replace in Escherichia coli K-12 the host's KDO transferase and retain the product specificities described in their natural background. WaaA from Chlamydia psittaci transfers predominantly four KDO residues to lipid A, forming a branched tetrasaccharide with the structure alpha-KDO-(2,8)-[alpha-KDO-(2,4)]-alpha-KDO-(2,4)-alpha-KDO); Chlamydia psittaci [Holst 1995]
- physiological function the main function of Kdo transferase is to provide the right substrates for the acyltransferases LpxL and LpxM, resulting in the synthesis of penta- and hexaacylated lipid A, which is optimal for the MsbA flippase; Escherichia coli [Reynolds 2009]

Expression:
- up-regulated (addition of palmitic acid to the growth medium of wild-type Escherichia coli elevates the levels of LpxC by 1.7-fold); Escherichia coli [Emiola 2016]

Localisation:
- membrane; Aquifex aeolicus [Schmidt 2012]
- membrane (membrane-bound); Haemophilus influenzae [White 1997]

Source tissue:
- flower (highest expression); Arabidopsis thaliana [Seveno 2010]
- leaf; Arabidopsis thaliana [Seveno 2010]
- stem; Arabidopsis thaliana [Seveno 2010]

Variants:
- E276A (the mutation causes a decrease in the catalytic activity of the enzyme); Aquifex aeolicus [Schmidt 2012]
- G30A (the mutant is completely inactive); Aquifex aeolicus [Schmidt 2012]
- H272A/N273A (the mutations drastically affect the ability of the enzyme to transfer Kdo); Aquifex aeolicus [Schmidt 2012]
- R212A (the mutation clearly affects but does not completely prevent Kdo transfer activity); Aquifex aeolicus [Schmidt 2012]

Subunits:
- x * 42000, SDS-PAGE; Aquifex aeolicus [Mamat 2009]
- x * 43000, SDS-PAGE; Escherichia coli [Belunis 1992b]
- x * 45851, calculated from sequence; Chlamydia trachomatis [Belunis 1992a]
- x * 46615, calculated from sequence; Chlamydia psittaci [Mamat 1993]

Molecular weight:
- 42000 Da (x * 42000, SDS-PAGE); Aquifex aeolicus [Mamat 2009]
- 43000 Da (x * 43000, SDS-PAGE); Escherichia coli [Belunis 1992b]
- 45851 Da (x * 45851, calculated from sequence); Chlamydia trachomatis [Belunis 1992a]
- 46615 Da (x * 46615, calculated from sequence); Chlamydia psittaci [Mamat 1993]

pH optimum:
- 7; Escherichia coli [Belunis 1992b]
- 7.5 (assay at); Aquifex aeolicus [Mamat 2009]
- 7.5 (in Hepes buffer); Haemophilus influenzae [White 1997]

pH range:
- 6-8.5 (pH 6.0: about 45% of maximal activity, pH 8.5: about 45% of maximal activity); Escherichia coli [Belunis 1992b]

Temperature optimum:
- 30 °C (assay at); Haemophilus influenzae [White 1997]

Thermal stability:
- 30 °C (unstable); Escherichia coli [Belunis 1992b]
- 80 °C (16 h, no effect); Aquifex aeolicus [Mamat 2009]
- 90 °C (incubation for 1 h results in gradual loss of activity); Aquifex aeolicus [Mamat 2009]

Crystal structure:
- substrate-free form and in complex with CMP, hanging drop vapor diffusion method, using 100 mM Tris-HCl (pH 8.5), 35-40% (v/v) PEG 400, 200 mM Na-citrate, 50 mM 2-mercaptoethanol, at 19°C; Aquifex aeolicus [Schmidt 2012]

Cloning:
- expressed in a rough mutant (Re chemotype) of Escherichia coli (strain F515) that contains an lipopolysaccharide with only two alpha 2-4-linked Kdo residues. Recombinant strains are able to add the immunodominant Kdo residue in alpha 2-8-linkage to the parental lipopolysaccharide. Comparison of nucleotide and the deduced amino acid sequences of gseA of Chlamydia psittaci 6BC and Chlamydia trachomatis L; Chlamydia psittaci [Mamat 1993]
- expressed in Corynebacterium glutamicum; Chlamydia pneumoniae [Löbau 1995]
- expressed in Escherichia coli CMR300 cells lacking Kdo-transferase; Haemophilus influenzae [Chung 2010]
- expressed in Escherichia coli Top10 cells; Escherichia coli, Neisseria meningitidis [Willis 2013]
- expression in Escherichia coli. Chlamydial Kdo transferases can replace in Escherichia coli K-12 the host's Kdo transferase and retain the product specificities described in their natural background. WaaA from Chlamydia psittaci transfers predominantly four Kdo residues to lipid A, forming a branched tetrasaccharide with the structure alpha-Kdo-(2,8)-[alpha-Kdo-(2,4)]-alpha-Kdo-(2,4)-alpha-Kdo; Chlamydia psittaci [Holst 1995]
- heterologous expression of the Aquifex aeolicus waaA gene in a newly constructed Escherichia coli waaA suppressor strain results in synthesis of lipid IV(A) precursors substituted with one Kdo sugar; Aquifex aeolicus [Mamat 2009]
- introduction of gseA into an Escherichia coli mutant with a thermolabile kdtA gene product endows cell extracts with the ability to transfer not only the third but also the first two Kdos to lipid A precursors, the Chlamydia trachomatis enzyme is at least trifunctional; Chlamydia trachomatis [Belunis 1992a]
- the gene is expressed in the Gram-positive host Corynebacterium glutamicum. Both Escherichia coli strains which express waaA and kdkA from Haemophilus influenzae synthesize an lipopolysaccharide containing a single Kdo residue that was exclusively phosphorylated at position 4; Haemophilus influenzae [Brabetz 2000]

Purification:
- amylose resin column chromatography; Escherichia coli, Neisseria meningitidis [Willis 2013]
- HiTrap Heparin-Sepharose column chromatography; Aquifex aeolicus [Schmidt 2012]

Names used:
- 3-deoxy-D-manno-2-octulosonic acid transferase; Moraxella catarrhalis, Arabidopsis thaliana [Peng 2005, Seveno 2010]
- 3-deoxy-D-manno-oct-2-ulosonic acid transferase; Escherichia coli, Haemophilus influenzae [Brabetz 2000]
- 3-deoxy-D-manno-oct-2-ulosonic acid transferases; Chlamydia psittaci, Escherichia coli, Neisseria meningitidis [Holst 1995, Willis 2013]
- 3-deoxy-D-manno-octulosonic acid transferase; Escherichia coli [Belunis 1992b, Belunis 1995, Rubin 2014]
- 3-deoxy-manno-octulosonic acid transferase; Escherichia coli [Clementz 1992]
- beta-Kdo transferase; Escherichia coli, Neisseria meningitidis [Willis 2013]
- Kdo transferase; Escherichia coli, Chlamydia psittaci, Chlamydia trachomatis, Haemophilus influenzae, Aquifex aeolicus, Chlamydia pneumoniae, Arabidopsis thaliana [Reynolds 2009, Holst 1995, Belunis 1992a, Belunis 1992b, Belunis 1995, White 1997, Brabetz 2000, Mamat 2009, Löbau 1995, Chung 2010, Seveno 2010, Schmidt 2012]
- KdtA; Haemophilus influenzae, Arabidopsis thaliana, Escherichia coli [Chung 2010, Seveno 2010, Rubin 2014]
- KpsC; Escherichia coli [Willis 2013]
- KpsS; Escherichia coli [Willis 2013]
- LipA; Neisseria meningitidis [Willis 2013]
- LipB; Neisseria meningitidis [Willis 2013]
- mono-functional Kdo transferase; Haemophilus influenzae [White 1997]
- monofunctional KDO transferase; Haemophilus influenzae [Brabetz 2000]
- multi-functional Kdo-transferase; Chlamydia psittaci [Mamat 1993]
- WaaA; Escherichia coli [Emiola 2016]
- WaaAAAE; Aquifex aeolicus [Schmidt 2012]

References:
[Reynolds 2009] Reynolds, C.M.; Raetz, C.R. Replacement of lipopolysaccharide with free lipid A molecules in Escherichia coli mutants lacking all core sugars (2009), Biochemistry, 48, 9627-9640.
[Holst 1995] Holst, O.; Bock, K.; Brade, L.; Brade, H. The structures of oligosaccharide bisphosphates isolated from the lipopolysaccharide of a recombinant Escherichia coli strain expressing the gene gseA [3-deoxy-D-manno-octulopyranosonic acid (Kdo) transferase] of Chlamydia psittaci 6BC (1995), Eur. J. Biochem., 229, 194-200.
[Peng 2005] Peng, D.; Choudhury, B.P.; Petralia, R.S.; Carlson, R.W.; Gu, X.X. Roles of 3-deoxy-D-manno-2-octulosonic acid transferase from Moraxella catarrhalis in lipooligosaccharide biosynthesis and virulence (2005), Infect. Immun., 73, 4222-4230.
[Clementz 1992] Clementz, T. The gene coding for 3-deoxy-manno-octulosonic acid transferase and the rfaQ gene are transcribed from divergently arranged promoters in Escherichia coli (1992), J. Bacteriol., 174, 7750-7756.
[Belunis 1992a] Belunis, C.J.; Mdluli, K.E.; Raetz, C.R.; Nano, F.E. A novel 3-deoxy-D-manno-octulosonic acid transferase from Chlamydia trachomatis required for expression of the genus-specific epitope (1992), J. Biol. Chem., 267, 18702-18707.
[Belunis 1992b] Belunis, C.J.; Raetz, C.R. Biosynthesis of endotoxins. Purification and catalytic properties of 3-deoxy-D-manno-octulosonic acid transferase from Escherichia coli (1992), J. Biol. Chem., 267, 9988-9997.
[Belunis 1995] Belunis, C.J.; Clementz, T.; Carty, S.M.; Raetz, C.R. Inhibition of lipopolysaccharide biosynthesis and cell growth following inactivation of the kdtA gene in Escherichia coli (1995), J. Biol. Chem., 270, 27646-27652.
[White 1997] White, K.A.; Kaltashov, I.A.; Cotter, R.J.; Raetz, C.R. A mono-functional 3-deoxy-D-manno-octulosonic acid (Kdo) transferase and a Kdo kinase in extracts of Haemophilus influenzae (1997), J. Biol. Chem., 272, 16555-16563.
[Brabetz 2000] Brabetz, W.; Müller-Loennies, S.; Brade, H. 3-Deoxy-D-manno-oct-2-ulosonic acid (Kdo) transferase (WaaA) and kdo kinase (KdkA) of Haemophilus influenzae are both required to complement a waaA knockout mutation of Escherichia coli (2000), J. Biol. Chem., 275, 34954-34962.
[Mamat 2009] Mamat, U.; Schmidt, H.; Munoz, E.; Lindner, B.; Fukase, K.; Hanuszkiewicz, A.; Wu, J.; Meredith, T.C.; Woodard, R.W.; Hilgenfeld, R.; Mesters, J.R.; Holst O. WaaA of the hyperthermophilic bacterium Aquifex aeolicus is a monofunctional 3-deoxy-D-manno-oct-2-ulosonic acid transferase involved in lipopolysaccharide biosynthesis (2009), J. Biol. Chem., 284, 22248-22262.
[Mamat 1993] Mamat, U.; Baumann, M.; Schmidt, G.; Brade, H. The genus-specific lipopolysaccharide epitope of Chlamydia is assembled in C. psittaci and C. trachomatis by glycosyltransferases of low homology (1993), Mol. Microbiol., 10, 935-941.
[Löbau 1995] Löbau, S.; Mamat, U.; Brabetz, W.; Brade, H. Molecular cloning, sequence analysis, and functional characterization of the lipopolysaccharide biosynthetic gene kdtA encoding 3-deoxy-alpha-D-manno-octulosonic acid transferase of Chlamydia pneumoniae strain TW-183 (1995), Mol. Microbiol., 18, 391-399.
[Chung 2010] Chung, H.S.; Raetz, C.R. Interchangeable domains in the Kdo transferases of Escherichia coli and Haemophilus influenzae (2010), Biochemistry, 49, 4126-4137.
[Seveno 2010] Seveno, M.; Seveno-Carpentier, E.; Voxeur, A.; Menu-Bouaouiche, L.; Rihouey, C.; Delmas, F.; Chevalier, C.; Driouich, A.; Lerouge, P. Characterization of a putative 3-deoxy-D-manno-2-octulosonic acid (Kdo) transferase gene from Arabidopsis thaliana (2010), Glycobiology, 20, 617-628.
[Schmidt 2012] Schmidt, H.; Hansen, G.; Singh, S.; Hanuszkiewicz, A.; Lindner, B.; Fukase, K.; Woodard, R.; Holst, O.; Hilgenfeld, R.; Mamat, U.; Mesters, J. Structural and mechanistic analysis of the membrane-embedded glycosyltransferase WaaA required for lipopolysaccharide synthesis (2012), Proc. Natl. Acad. Sci. USA, 109, 6253-6258.
[Rubin 2014] Rubin, E.J.; OBrien, J.P.; Ivanov, P.L.; Brodbelt, J.S.; Trent, M.S. Identification of a broad family of lipid A late acyltransferases with non-canonical substrate specificity (2014), Mol. Microbiol., 91, 887-899.
[Willis 2013] Willis, L.M.; Whitfield, C. KpsC and KpsS are retaining 3-deoxy-D-manno-oct-2-ulosonic acid (Kdo) transferases involved in synthesis of bacterial capsules (2013), Proc. Natl. Acad. Sci. USA, 110, 20753-20758.
[Emiola 2016] Emiola, A.; Andrews, S.; Heller, C.; George, J. Crosstalk between the lipopolysaccharide and phospholipid pathways during outer membrane biogenesis in Escherichia coli (2016), Proc. Natl. Acad. Sci. USA, 113, 3108-3113 .